Pyridoxine 5'-phosphate biosynthesis in Ectopseudomonas mendocina (strain ymp) (Pseudomonas mendocina)

Class: Cofactor biosynthesis

Sub-pathway: pyridoxine 5'-phosphate from D-erythrose 4-phosphate
Step 2 of 5: Erythronate-4-phosphate dehydrogenase, gene pdxB (Pmen_1908), UniProt A4XTK4, EC 1.1.1.290
  4-phospho-D-erythronate + NAD(+) = (R)-3-hydroxy-2-oxo-4-phosphooxybutanoate + NADH + H(+) [RHEA:18829]
  Location: Cytoplasm
  Evidence for the pathway: by sequence model
Step 3 of 5: Phosphoserine aminotransferase, gene serC (Pmen_1849), UniProt A4XTE7, EC 2.6.1.52
  O-phospho-L-serine + 2-oxoglutarate = 3-phosphooxypyruvate + L-glutamate [RHEA:14329]
  4-(phosphooxy)-L-threonine + 2-oxoglutarate = (R)-3-hydroxy-2-oxo-4-phosphooxybutanoate + L-glutamate [RHEA:16573]
  Cofactors: pyridoxal 5'-phosphate
  Location: Cytoplasm
  Evidence for the pathway: by sequence model
Step 4 of 5: 4-hydroxythreonine-4-phosphate dehydrogenase, gene pdxA (Pmen_4012), UniProt A4XZJ3, EC 1.1.1.262
  4-(phosphooxy)-L-threonine + NAD(+) = 3-amino-2-oxopropyl phosphate + CO2 + NADH [RHEA:32275]
  Cofactors: Zn(2+), Mg(2+), Co(2+)
  Location: Cytoplasm
  Evidence for the pathway: by sequence model
Step 5 of 5: Pyridoxine 5'-phosphate synthase, gene pdxJ (Pmen_1478), UniProt A4XSC7, EC 2.6.99.2
  3-amino-2-oxopropyl phosphate + 1-deoxy-D-xylulose 5-phosphate = pyridoxine 5'-phosphate + phosphate + 2 H2O + H(+) [RHEA:15265]
  Location: Cytoplasm
  Evidence for the pathway: by sequence model
